Inhibition of DDR1-BCR signaling by nilotinib
PMC6149912

Text mining of the figure suggests these Homo sapiens genes: DDR1, BCR, CTNNB1, JUN, MYC, CD44, CCND1, LGR5, FOS
